Protein: CGGBP1 (CGG triplet repeat binding protein 1)
Species: Homo sapiens
Database: PhosphoSitePlus regulatory sites
Protein type: Transcription regulation
UniProt: Q9UFW8

Modified sites with a known effect (1):
- S164 phosphorylation: NENQLLNsQDC____ | process: cell cycle regulation; cell growth, induced; DNA repair, inhibited | note: telomere integrity, enhances POT1 binding to DNA | PMID 24196442
